Automatic matches of the figure's words to Homo sapiens gene names (unchecked): ADIPOQ, CD36, SHE, F2, TSC2, POC1A, APOA1, PLTP, LPL, UCP1, ILK, UBC, MMP1, FAS, ACP7
Automatic matches of the figure's words to Mus musculus gene names (unchecked): fa, ci, Adipoq, Cd36, ac, She, F2, Tsc2, Poc1a, di, Pltp, gs, Gs, tor, Fabp3, Lpl, Ucp1, Ilk, Ubc, Acc, Cpt2, Fas, Acp7

Caption: The location of the DEGmRNAs in the significantly enriched pathways. Diagram of the PPAR signaling pathway (A) and AMPK signaling pathway (B). The red pentagram represents DEGmRNAs.
Paper: Whole Transcriptome Profiling of the Effects of Cadmium on the Liver of the Xiangxi Yellow Heifer. Yameng Wei, et al. Front Vet Sci. 2022;9:846662. PMC9047687, F7
Pathway figure: Whole Transcriptome Profiling of the Effects of Cadmium on the Liver of the Xiangxi Yellow Heifer
